CEP295NL (Homo sapiens): relations recorded in Comparative Toxicogenomics Database

CEP295NL is affected by FR900359 [PMID 37730182]; cisplatin [PMID 27392435]; methylisothiazolinone [PMID 31629900]; ozone [PMID 35430440].